MNXR112098: R08564

Reaction: Corynantheal (MNXM3241) = Cinchonidinone (MNXM5671)
Not balanced or not checked.

The same reaction in each source database:
- KEGG R08564: Corynantheal <=> Cinchonidinone
- ModelSEED rxn15747 (R08564): Corynantheal = 2 H+ + Cinchonidinone
